COX7C: pathway-derived functional interactions
Reactome functional interaction network. Organism: Homo sapiens.

COX7C inhibits (-) and is acted on by [activation, inhibition] HIGD1C.
COX7C is acted on by [activation] HIGD1A, HIGD2A, RAB5IF.
COX7C is acted on by [catalysis, same complex, shared input] COA3.
COX7C is acted on by [catalysis] COA5, COQ10A, COQ10B, COX11, COX15, COX16, COX19, SCO1, SCO2.
COX7C is functionally linked, without direction, to [catalysis, inhibition] CYCS.
COX7C is functionally linked, without direction, to [same complex, same reaction, shared input] COX4I1, COX4I2, COX5A, COX6A1, COX6A2, COX6B1, COX6B2, COX6C, COX7A1, COX7A2, COX7A2L, COX7B, COX8A, COX8C, MT-CO1, MT-CO2, MT-CO3, NDUFA4.
COX7C is functionally linked, without direction, to [same complex, same reaction] COX5B.
COX7C is functionally linked, without direction, to [same complex, shared input] CMC1, COA1, COX14, SMIM20, SURF1.
COX7C is functionally linked, without direction, to [shared input] TIMM21.